Reaction: 4 Fe(2+) (MNXM1370983) + 4 H(+) (MNXM1) + O2 (MNXM735438) = 4 Fe(3+) (MNXM1370984) + 2 H2O (WATER)
Mass and charge balanced.

The same reaction in each source database:
- BiGG: 4 Iron (Fe3+) + 2 H2O H2O = 4 Fe2+ mitochondria + 4 H+ + O2 O2
- KEGG: Oxygen + 4 Fe2+ + 4 H+ <=> 4 Fe3+ + 2 H2O
- MetaCyc: 4 Fe2+ + 4 H+ + dioxygen => 4 Fe3+ + 2 H2O
- Rhea: 4 Fe(2+) + O2 + 4 H(+) = 4 Fe(3+) + 2 H2O
- SABIO-RK: 4 H+ + O2 + 4 Fe2+ = 2 H2O + 4 Fe3+
- ModelSEED: O2 + 4 H+ + 4 Fe+2 = 2 H2O + 4 Fe+3
- VMH: O2 + 4 h + 4 Fe2+ => 2 Water + 4 Fe3+
- VMH: 4 h + 4 Fe2+ + O2 => 2 Water + 4 Fe3+

Names: Ferroxidase; Fe(II):oxygen oxidoreductase Porphyrin and chlorophyll metabolism; Fe(II):oxygen oxidoreductase; Fe2+:oxygen oxidoreductase; HEPH; R00078; caeruloplasmin; ceruloplasmin; ferro:O2 oxidoreductase; ferroxidase; ferroxidase I; ferroxidase, iron II:oxygen oxidoreductase; hephaestin; iron II:oxygen oxidoreductase; iron oxidase, iron(II):oxygen oxidoreductase; iron(II): oxygen oxidoreductase; RXN0-1483.p; RXN0-1483.d
EC numbers: 1.16.3.1 (ferroxidase)
Source identifiers: BiGG FERO, BiGG FEROc, BiGG FEROpp, BiGG r0016, KEGG R00078, MetaCyc RXN0-1483, Rhea 11148, SABIO-RK 665, ModelSEED rxn00056, ModelSEED rxn25990, ModelSEED rxn31826, VMH FERO, VMH r0016
MetaNetX MNXR99561
